GOT1L1 (Homo sapiens): relations recorded in Comparative Toxicogenomics Database
This database curates links between chemicals and genes. Its gene-to-gene pairs are inferred by rule, often only because both genes are linked to the same chemical, so the cited papers may not show a direct effect.

GOT1L1 is affected by 5-aza-2'-deoxycytidine [PMID 21856257]; CGP 52608 [PMID 28238834]; aflatoxin B1 [PMID 27153756]; benzo[a]pyrene [PMID 27901495]; bisphenol A [PMID 31601247]; cadmium atom [PMID 35301059]; malathion [PMID 37047231]; naphthoquinone [PMID 23811387]; valproic acid [PMID 29154799, 29501571].
GOT1L1 is in a complex with RORA.